opsin
Organism: Homo sapiens
Source: HGNC, functional category of intercellular communication
Parent category: receptor

Members (11):
1. OPN1LW, OPN1MW, OPN1MW2, OPN1MW3, OPN1SW, OPN3, OPN4, OPN5, RGR, RHO, RRH